Proposed signalling model of the essential role of PI3KG in MCP-1-stimulated aortic smooth muscle cell as an amplifier of PDGF-induced cell migration
Key role of PI3Kγ in monocyte chemotactic protein-1-mediated amplification of PDGF-induced aortic smooth muscle cell migration. A Fougerat, et al. Br J Pharmacol. 2012 Jul;166(5):1643-1653. PMC3419908, Figure 6

Proposed signalling model of the essential role of PI3Kγ in MCP-1-stimulated aortic smooth muscle cell as an amplifier of PDGF-induced cell migration. In aortic SMC migration, PI3Kγ is the major PI3K isoform implicated in MCP-1-induced PKB (Akt) phosphorylation. Moreover, PI3Kγ could play a role as an amplifier of PDGF-induced SMC migration by an autocrine/paracrine pathway. MCP-1 mRNA level is increased upon PDGF stimulation leading to MCP-1 secretion and CCR2 activation. Dashed lines indicate potential signalling mechanism not fully established at this time. Abbreviation: TKR, tyrosine kinase receptor; PDGF-RE, PDGF-responsive-element.

Automatic matches of the figure's words to Homo sapiens gene names (unchecked): TKTL1, PDGFRA, DYM, AKT1, PDGFC, PDGFD, PDGFRB, NMUR1, PDGFB, AKT3, PDGFA, CCL2, AKT2, CCR2
